MNXR104346: Neutral amino acid transporter (ser-L), chloroplast

Reaction: Na(+) (MNXM27) [side 1] + L-serine (MNXM737787) [side 1] = Na(+) (MNXM27) [side 2] + L-serine (MNXM737787) [side 2]
Mass and charge balanced. Transport between compartments.
Compounds:
- Na(+) (MNXM27; chebi:29101), Na, charge 1, SMILES [Na+]
- L-serine (MNXM737787; chebi:33384), C3H7NO3, charge 0, SMILES [NH3+][C@@H](CO)C(=O)[O-]

The same reaction in each source database:
- BiGG SERNA1th (Neutral amino acid transporter (ser-L), chloroplast): Sodium [chloroplast] + L-Serine [chloroplast] = Sodium [cytosol] + L-Serine [cytosol]
- BiGG SERNA1tm (Neutral amino acid transporter (ser-L), mitochondrial): L-Serine [mitochondrion] + Sodium [mitochondrion] = Sodium [cytosol] + L-Serine [cytosol]
- BiGG SERt4 (L-serine via sodium symport): Sodium [cytosol] + L-Serine [cytosol] = Sodium [extracellular] + L-Serine [extracellular]
- BiGG SERt4pp (L-serine via sodium symport (periplasm)): Sodium [cytosol] + L-Serine [cytosol] = Sodium [periplasm] + L-Serine [periplasm]
- MetaCyc RXN0-4083 (L-serine:Na+ symport): Na+ [outside] + L-serine [outside] <=> Na+ [inside] + L-serine [inside]
- Rhea 29575: L-serine(in) + Na(+)(in) = L-serine(out) + Na(+)(out)
- SABIO-RK 14633#1 (14633): Na+ [inside] + L-Serine [inside] <=> Na+ [outside] + L-Serine [outside]
- ModelSEED rxn09247 (RXN0-4083.cp; L-serine via sodium symport; L-serine:Na+ symport; Neutral amino acid transporter (ser-L)): L-Serine [outside] + Na+ [outside] = L-Serine [inside] + Na+ [inside]
- ModelSEED rxn10185 (L-serine via sodium symport; L-serine:Na+ symport; Neutral amino acid transporter (ser-L); RXN0-4083.cp; SERt4): L-Serine [outside] + Na+ [outside] = L-Serine [inside] + Na+ [inside]
- ModelSEED rxn34404 (Neutral amino acid transporter (ser-L), chloroplast; L-serine via sodium symport; L-serine:Na+ symport; Neutral amino acid transporter (ser-L); RXN0-4083.cp; R_SERNA1th): L-Serine [inside] + Na+ [inside] = L-Serine [outside] + Na+ [outside]
- ModelSEED rxn34530 (Neutral amino acid transporter (ser-L), mitochondrial; L-serine via sodium symport; L-serine:Na+ symport; Neutral amino acid transporter (ser-L); RXN0-4083.cp; R_SERNA1tm): L-Serine [inside] + Na+ [inside] = L-Serine [outside] + Na+ [outside]
- VMH SERt4: Sodium [extracellular] + L-serine [extracellular] => Sodium [cytosol] + L-serine [cytosol]
